Possible Homo sapiens genes, matched automatically to the figure's text: TH, DPP4, IRS1, PDK1, CAD, AR, TGFB1, ICAM1, IGLP1

Caption: A schematic representation depicting deleterious effects of overnutrition and obesity in the vasculature and targets for DPP-4i. Numbered black circles 1 through 13 indicate key components of pathology. DPP-4i improve vascular dysfunction through GLP-1-dependent and -independent mechanisms through modulation of insulin (1) and renin-angiotensin-aldosterone system (RAAS) activation (2) leading to state of reactive oxygen species (ROS)-induced ROS and mitochondrial ROS amplification (3) and endoplasmic reticular (ER) stress (4). Advanced glycation end products (AGE) (5), hyperglycemia (6), and low-grade endotoxemia (7) collectively contribute to intracellular oxidative stress. The exacerbated state of oxidative stress induces activation of redox sensitive kinases that influence the phosphorylation state of insulin receptor substrate-1 (IRS-1) to reduce nitric oxide (NO) generation via the phosphoinositide 3-kinase (PI3K)/Akt/endothelial NO synthase (eNOS) signaling pathway while favoring signaling through the Shc Ras/MEK/MAPK to increase synthesis of endothelin-1 (ET-1). GLP-1 mediated activation of eNOS (8) and cAMP responsive element binding protein (CREB) (9) also contribute to vascular protection by DPP-4i. Dyslipidemia (10) and dysfunctional immunity (11) and dysfunctional visceral and perivascular adipose tissue (12) further contribute to vascular injury and inflammation. Thus the interaction of vascular cells, immune cells and adipose tissue causes abnormalities in vascular function and remodeling (13). DPP-4i (indicated by yellow boxes) modulate different components of pathways that could act to improve vascular function. RAGE, receptor for AGE; TLR, Toll-like receptor; Treg, regulatory T cells; Th, T-helper cells; WBC, white blood cell; MCP-1, monocyte chemoattractant protein-1; Ox-LDL, oxidized LDL; NOX, NADPH oxidase; AT1R, angiotensin type 1 receptor; MR, mineralocorticoid receptor; EC, endothelial cell; Ets-1, E26 transformation-specific-1; Ser P, serine phosphorylation; Tyr P, tyrosine phosphorylation; PDK1, 3-phosphoinositide-dependent protein kinase-1; AMPK, AMP-activated protein kinase; AC, adenylate cyclase; HO-1, hemoxygenase-1; NQQ1, quinine reductase.
Paper: Pleiotropic effects of the dipeptidylpeptidase-4 inhibitors on the cardiovascular system. Annayya R. Aroor, et al. Am J Physiol Heart Circ Physiol. 2014 Aug 15;307(4):H477-H492. PMC4137125, F3
Pathway figure: Schematic representation depicting deleterious effects of overnutrition and obesity in the vasculature and targets for DPP-4i
